Relations of Homo sapiens KAT6A in Comparative Toxicogenomics Database, through Pathway Commons
Pathway Commons computed the links between genes from records about chemicals. Many just mean that two genes share a chemical or a treatment in the cited papers.

KAT6A has its expression controlled by NOG [PMID 27188386].
KAT6A has its state changed by AQP7 [PMID 11972053, 32406909]; AQP9 [PMID 11972053, 19341753, 32406909]; AS3MT [PMID 28537708, 32406909]; CTSL [PMID 23968587, 32406909]; GSTO1 [PMID 16930657, 32406909]; OGA; PNP [PMID 12928150, 19248796, 32406909]; SLCO1B1 [PMID 16479312, 32406909].
KAT6A is affected by FR900359 [PMID 37730182]; N,N,N',N'-tetrakis(2-pyridylmethyl)ethylenediamine [PMID 12756304]; acrolein [PMID 32699268]; aflatoxin B1 [PMID 27153756]; alpha-pinene [PMID 32699268]; arsenite(3-) [PMID 32406909]; benzene [PMID 19162166]; benzo[a]pyrene diol epoxide I [PMID 19150397, 26238291]; bisphenol A [PMID 30816183, 31126002, 31601247, 32528016, 34947998, 36232920 and 1 more]; caffeine [PMID 35688186]; cisplatin [PMID 27594783]; copper(II) sulfate [PMID 19549813]; coumarin [PMID 35688186]; coumestrol [PMID 19167446]; crocidolite asbestos [PMID 29523930]; deguelin [PMID 33512557]; dicrotophos [PMID 28302478]; dorsomorphin [PMID 27188386]; enzyme inhibitor [PMID 23301498]; formaldehyde [PMID 20655997]; fulvestrant [PMID 31601247]; gallic acid [PMID 34408198]; geldanamycin [PMID 26705709]; mercury dibromide [PMID 26272509, 27188386]; mercury dichloride [PMID 27188386].
KAT6A is affected by ozone [PMID 32699268]; p-chloromercuribenzoic acid [PMID 26272509, 27188386]; panobinostat [PMID 27188386]; phenylmercury acetate [PMID 26272509, 27188386]; thimerosal [PMID 27188386]; trichostatin A [PMID 24935251]; valproic acid [PMID 23179753, 24935251, 28001369, 29154799]; volatile organic compound [PMID 32699268].
KAT6A is in a complex with G3BP1.